Reaction: isobutyryl-CoA:malonyl-CoA acyltransferase
KEGG reaction R11584

[Equation]
2-Methylpropanoyl-CoA + 3 Malonyl-CoA <=> 4 CoA + 3 CO2 + Phlorisobutyrophenone

[Compounds]
* CoA (C00010, C21H36N7O16P3S)
* CO2 (C00011, CO2)
* Malonyl-CoA (C00083, C24H38N7O19P3S)
* 2-Methylpropanoyl-CoA (C00630, C25H42N7O17P3S)
* Phlorisobutyrophenone (C07351, C10H12O4)

[Substrate-product pairs]
* CoA / Malonyl-CoA (RC00004)
* CoA / 2-Methylpropanoyl-CoA (RC00004)

[Enzymes]
* phloroisovalerophenone synthase (EC 2.3.1.156)

[Cross-references]
* RHEA: 67003
